Regulon: ManR regulon
Organism: Streptomyces scabiei 87.22
Source: RegPrecise 3
Regulator type: Transcription factor
Regulation mode: repressor
Size: 3 genes in 2 operons
Method: comparative genomics reconstruction; positions are relative to the first gene's start codon
Biological process: Mannosides utilization; Mannose utilization
Effector: Mannose
Regulator family: LacI
Regulator locus tag: SCAB_82731
Regulog: ManR - Streptomycetaceae

Regulated operons:
Operon manR-SCO1079
  Site: GCGTGACAACGTTGTCCAGG at -112 (score 6.5)
  manR (SCAB_82731): Predicted mannoside utilization transcriptional regulator, LacI family
  SCO1079 (SCAB_82721): Conserved hypothetical protein
Operon manK
  Site: CCTGGACAACGTTGTCACGC at -76 (score 6.5)
  manK (SCAB_82741): Predicted mannokinase, ROK family
